# STK35 (serine/threonine kinase 35)

Organism: Homo sapiens
Source: PhosphoSitePlus regulatory sites

Modified sites with a known effect (1):
- S385 phosphorylation: KVADFGLsKVCAGLA | domain Pkinase | function: enzymatic activity, induced | process: carcinogenesis, inhibited; cell growth, inhibited | PMID 35021089

Protein type: EC 2.7.11.1; KINASE; Kinase, protein; Nucleolus; Protein kinase, Other; Protein kinase, Ser/Thr (non-receptor)
UniProt: Q8TDR2
